Organism: Rhizobiales
Source: RegPrecise 3
Regulator type: RNA regulatory element
Genomes: Mesorhizobium loti MAFF303099 (1 genes); Rhizobium sp. NGR234 (1 genes); Brucella melitensis 16M (1 genes); Agrobacterium tumefaciens str. C58 (Cereon) (1 genes); Rhizobium leguminosarum bv. viciae 3841 (3 genes); Bradyrhizobium japonicum USDA 110 (1 genes); Sinorhizobium meliloti 1021 (1 genes); Bradyrhizobium sp. BTAi1 (1 genes); Rhizobium etli CFN 42 (2 genes)

Regulated gene orthologs, most conserved first:
- ribH2 (6,7-dimethyl-8-ribityllumazine synthase (EC 2.5.1.9)): 8 of 9 genomes (mll7281, NGR_c21540, BMEII0589, RL3153, bll7452, SMc01609, BBta_1745, RHE_CH02688)
- ribB (3,4-dihydroxy-2-butanone 4-phosphate synthase): 2 of 9 genomes (Atu1895, RL2726)
- ribN (Riboflavin permease, EamA family): 2 of 9 genomes (RL1692, RHE_CH01591)

Regulog: FMN - Rhizobiales
Biological process: Riboflavin biosynthesis
Effector: Flavin mononucleotide
Regulator family: RF00050
